MNXR187871: reaction in the MetaNetX namespace

Reaction: H(+) [side 1] + salicin [side 2] + N(pros)-phospho-L-histidine residue [side 1] = salicin-6-phosphate [side 1] + Protein-Histidines [side 1]
Mass and charge balanced. Transport between compartments.
Compounds:
- H(+) (MNXM1; mnx:PROTON), H, charge 1, SMILES [H+]
- salicin (MNXM2561; chebi:17814), C13H18O7, charge 0, SMILES OCC1=C(O[C@@H]2O[C@H](CO)[C@@H](O)[C@H](O)[C@H]2O)C=CC=C1
- N(pros)-phospho-L-histidine residue (MNXM726468; chebi:64837), C6H6N3O4P*2, charge -2, SMILES [*]N[C@@H](CC1=CN=CN1P(=O)([O-])[O-])C([*])=O
- salicin-6-phosphate (MNXM3356; chebi:64794), C13H17O10P, charge -2, SMILES O=P([O-])([O-])OC[C@H]1O[C@@H](OC2=C(CO)C=CC=C2)[C@H](O)[C@@H](O)[C@@H]1O
- Protein-Histidines (MNXM680853; seedM:cpd27934), C6H8N3O*2, charge 1, SMILES [*][NH2+][C@@H](CC1=CNC=N1)C([*])=O

The same reaction in each source database:
- ModelSEED rxn48223: Salicin [outside] + PTSH-PHOSPHORYLATED [inside] = Salicin-6P [inside] + Protein-Histidines [inside]
